Pathway figure: TGFBeta-mediated signaling and transcriptional regulation in pancreatic development and cancer
Paper: TGFβ-mediated signaling and transcriptional regulation in pancreatic development and cancer. Volker Ellenrieder, et al. Curr Opin Gastroenterol. ;17(5):434-440. PMC3733232, F1
Candidate Homo sapiens genes, from OCR of the figure and alias matching: IL1B, EGF, IFNG

Caption: The signaling pathway includes two types of membrane Ser/Thr receptor kinases (TβR-I and TβR-II), the receptor Smads2/3, the co-Smad4, the inhibitory Smad7 and nuclear partner proteins (eg, DNA-binding factors). The Smad signaling is negatively regulated by Smad7, which itself can be induced by several crosstalks, including epidermal growth factor signaling and NFkB.
